Protoporphyrin-IX biosynthesis in Pyrobaculum neutrophilum (strain DSM 2338 / JCM 9278 / NBRC 100436 / V24Sta) (Thermoproteus neutrophilus)

Class: Porphyrin-containing compound metabolism

Sub-pathway: 5-aminolevulinate from L-glutamyl-tRNA(Glu)
Step 1 of 2: Glutamyl-tRNA reductase, gene hemA (Tneu_1917), UniProt B1YBN0, EC 1.2.1.70
  (S)-4-amino-5-oxopentanoate + tRNA(Glu) + NADP(+) = L-glutamyl-tRNA(Glu) + NADPH + H(+) [RHEA:12344]
  Function: Catalyzes the NADPH-dependent reduction of glutamyl-tRNA(Glu) to glutamate 1-semialdehyde (GSA).
  Evidence for the pathway: by sequence model
Step 2 of 2: Glutamate-1-semialdehyde 2,1-aminomutase, gene hemL (Tneu_1900), UniProt B1YBL3, EC 5.4.3.8
  (S)-4-amino-5-oxopentanoate = 5-aminolevulinate [RHEA:14265]
  Cofactors: pyridoxal 5'-phosphate
  Location: Cytoplasm
  Evidence for the pathway: by sequence model

Sub-pathway: coproporphyrinogen-III from 5-aminolevulinate
Step 2 of 4: Probable porphobilinogen deaminase, gene hemC (Tneu_0968), UniProt B1YDP0, EC 2.5.1.61
  4 porphobilinogen + H2O = hydroxymethylbilane + 4 NH4(+) [RHEA:13185]
  Cofactors: dipyrromethane
  Function: Tetrapolymerization of the monopyrrole PBG into the hydroxymethylbilane pre-uroporphyrinogen in several discrete steps.
  Evidence for the pathway: by sequence model
